Expression Profiling of Differentiating Emerin-Null Myogenic Progenitor Identifies Molecular Pathways Implicated in Their Impaired Differentiation
PMC5755497

Possible Homo sapiens genes, matched automatically to the figure's text: VEGFA, PGF, VEGFB, VEGFC, VEGFD, GRB2
